# Deleted entry
EC 2.7.1.98
Class: Transferases > Transferring phosphorus-containing groups > Phosphotransferases with an alcohol group as acceptor

Comment:
  Deleted entry: phosphoenolpyruvate-fructose phosphotransferase

History:
  EC 2.7.1.98 created 1978, deleted 1984
